Pathway figure: Organelle-level mechanisms of mitochondrial quality control
Paper: Mitochondrial quality control and its emerging role in the pathogenesis of diabetic kidney disease. Jihyun Baek, et al. Kidney Res Clin Pract. 2023 Sep;42(5). PMC10565453, F2
Automatic matches of the figure's words to Homo sapiens gene names (unchecked): FIS1, MFF, OPA1, TH, SIRT1, POC1A, NRF1

Caption: Mitochondrial fusion involves three GTPases. (A) MFN1 and MFN2 bind to OMM. OMM then binds to two different mitochondria. OPA1 protein plays an important role in the fusion and remodeling of IMM and cristae. Mitochondrial fragmentation is a multistep process regulated by Drp1. First, mtDNA marks the site for endoplasmic reticulum (ER) contact and contractile sites. Second, several outer membrane-anchoring proteins such as Fis1, Mff, MiD49, and MiD51 recruit Drp1 to participate in ER-mediated contraction. (B) In damaged or depolarized mitochondria, PINK1 aggregates on the OMM where PINK1 recruits and phosphorylates parkin and Ub for mitophagy initiation. Once activated, the PINK1-parkin signaling pathway results in poly-ubiquitination of the OMM protein, which subsequently recruits autophagy receptor proteins and links to LC3B to form mitophagosomes. In the Ub-independent receptor-mediated mitophagy pathway, the autophagy receptor protein directly connects OMM with LC3B. Various receptor proteins such as BNIP3 and FUNDC1 have been identified. (C) PGC1α is a key regulator of mitochondrial biogenesis. PGC1α coactivates NRF1, NRF2, PPARα, PPARγ, and ERRs. NRF and ERR then induce transcription of TFAM, a direct transcription factor of the mitochondrial genome. AMPK promotes mitochondrial biosynthesis through PGC1α phosphorylation. NAD-dependent deacetylase SIRT1 or cGMP acts as a positive regulator of PGC1α through deacetylation.AMPK, AMP-activated protein kinase; BNIP3, BCL-2/adenovirus E1B 19 kDa protein-interacting protein 3; cGMP, cyclic guanosine monophosphate; Drp1, dynamin-related protein 1; ERR, estrogen-related receptor; Fis1, mitochondrial fission 1 protein; FUNDC1, FUN14 domain containing 1; IMM, inner mitochondrial membrane; LC3B, autophagosome microtubule-associated protein 1A/1B light chain 3B; Mff, mitochondrial fission factor; MFN, mitofusin; MiD, mitochondrial dynamics protein; mtDNA, mitochondrial DNA; NAD, nicotinamide adenine dinucleotide; NRF1, nuclear respiratory factor 1; NRF2, nuclear factor erythroid 2-related factor 2; OMM, outer mitochondrial membrane; OPA1, optic atrophy 1; P, phosphorylation; PGC1α, peroxisome proliferator-activated receptor-γ coactivator 1α; PINK1, phosphatase and tensin homolog-induced putative kinase 1; PPAR, peroxisome proliferator-activated receptor; SIRT1, sirtuin 1; TFAM, mitochondrial transcription factor A; Ub, ubiquitin
